RHEA:53188: 1-O-(1Z-octadecenyl)-sn-glycero-3-phospho-(N-9Z-octadecenoyl)-ethanolamine + H2O = 1-O-(1Z-octadecenyl)-sn-glycero-3-phosphate + N-(9Z-octadecenoyl) ethanolamine + H(+)

Participants:
- 1-O-(1Z-octadecenyl)-sn-glycero-3-phospho-(N-9Z-octadecenoyl)-ethanolamine [1-(1Z-octadecenyl)-sn-glycero-3-phospho-(N-oleoyl)ethanolamine(1−)]: CHEBI:137010; formula C41H79NO7P, charge -1; SMILES CCCCCCCC/C=C\CCCCCCCC(=O)NCCOP(=O)([O-])OC[C@H](O)CO/C=C\CCCCCCCCCCCCCCCC
- H2O [water]: CHEBI:15377; formula H2O, charge 0; SMILES O
- 1-O-(1Z-octadecenyl)-sn-glycero-3-phosphate [1-(1Z-octadecenyl)-sn-glycero-3-phosphate(2−)]: CHEBI:137017; formula C21H41O6P, charge -2; SMILES CCCCCCCCCCCCCCCC/C=C\OC[C@@H](O)COP(=O)([O-])[O-]
- N-(9Z-octadecenoyl) ethanolamine [oleoyl ethanolamide]: CHEBI:71466; formula C20H39NO2, charge 0; SMILES CCCCCCCC/C=C\CCCCCCCC(=O)NCCO
- H(+) [hydron]: CHEBI:15378; formula H, charge 1; SMILES [H+]
Reaction SMILES (left to right): CCCCCCCC/C=C\CCCCCCCC(=O)NCCOP(=O)([O-])OC[C@H](O)CO/C=C\CCCCCCCCCCCCCCCC.[H]O[H]>>CCCCCCCCCCCCCCCC/C=C\OC[C@@H](O)COP(=O)([O-])[O-].CCCCCCCC/C=C\CCCCCCCC(=O)NCCO.[H+]
Status: approved, chemically balanced.
Specific form of: N-acyl-1-O-(1Z-alkenyl)-sn-glycero-3-phosphoethanolamine + H2O = a 1-O-(1Z-alkenyl)-sn-glycero-3-phosphate + an N-acylethanolamine + H(+) (RHEA:53176)

Enzymes curated in Swiss-Prot (7 proteins, 4 organisms):
- Mus musculus (Mouse): Gdpd1, Lysophospholipase D GDPD1 (Q9CRY7; physiological direction left-to-right; experimental; PMID:25596343); Gde1, Glycerophosphodiester phosphodiesterase 1 (Q9JL56; physiological direction left-to-right; experimental; PMID:25596343)
- Bos taurus (Bovine): GDE1, Glycerophosphodiester phosphodiesterase 1 (Q3T0T0; physiological direction left-to-right; by similarity)
- Homo sapiens (Human): GDPD1, Lysophospholipase D GDPD1 (Q8N9F7; physiological direction left-to-right; by similarity); GDE1, Glycerophosphodiester phosphodiesterase 1 (Q9NZC3; physiological direction left-to-right; by similarity)
- Rattus norvegicus (Rat): Gdpd1, Lysophospholipase D GDPD1 (Q0VGK4; physiological direction left-to-right; by similarity); Gde1, Glycerophosphodiester phosphodiesterase 1 (Q9JL55; physiological direction left-to-right; by similarity)

Literature: PMID:25596343
